Increase, Renal pathology due to VTG deposition leads to Altered, Larval development
Key event relationship 280, AOP-Wiki
Upstream event: Increase, Renal pathology due to VTG deposition
Downstream event: Altered, Larval development

Part of:
- Estrogen receptor agonism leading to reproductive dysfunction (AOP 29)